A lipid-related gene of Rattus norvegicus (LIPID MAPS Proteome Database).

Summary: receptor for Inositol 1,4,5-trisphosphate (IP3); involved in second messenger signaling [RGD, Feb 2006]
Function: Receptor for inositol 1,4,5-trisphosphate, a second messenger that mediates the release of intracellular calcium.
Ptm: Phosphorylated on tyrosine residues. Phosphorylated by AKT1 on serine and/or threonine residues (By similarity)
Similarity: Belongs to the InsP3 receptor family
Similarity: Contains 5 MIR domains. {ECO:0000255 PROSITE- ProRule:PRU00131}.
Subcellular Location: Endoplasmic reticulum membrane {ECO:0000250}; Multi-pass membrane protein .
Subunit: Homotetramer. Interacts with SIGMAR1, AKT1, PML and CABP1. Interacts with TRPC1, TRPC3 and TRPC4 (By similarity). Interacts with TMBIM4/LFG4 (By similarity). Interacts with LRMP (via coiled-coil domain) (By similarity). Interacts with CEMIP (By similarity). Interacts with TESPA1 (By similarity)
KEGG pathways: Alzheimer's disease; Calcium signaling pathway; cGMP-PKG signaling pathway; Cholinergic synapse; Circadian entrainment; Dopaminergic synapse; Estrogen signaling pathway; Gap junction; Gastric acid secretion; Glutamatergic synapse; GnRH signaling pathway; Inflammatory mediator regulation of TRP channels; Insulin secretion; Long-term depression; Long-term potentiation; Oocyte meiosis; Oxytocin signaling pathway; Pancreatic secretion; Phosphatidylinositol signaling system; Platelet activation; Proteoglycans in cancer; Retrograde endocannabinoid signaling; Salivary secretion; Serotonergic synapse; Taste transduction; Thyroid hormone synthesis; Vascular smooth muscle contraction
GO function: calcium ion binding (IDA); calcium ion transmembrane transporter activity (TAS); inositol 1,3,4,5 tetrakisphosphate binding (IDA); inositol 1,4,5 trisphosphate binding (IDA); inositol 1,4,5-trisphosphate-sensitive calcium-release channel activity (ISS); inositol hexakisphosphate binding (IDA); intracellular ligand-gated calcium channel activity (ISS)
GO process: calcium ion transport into cytosol (ISS); cellular response to cAMP (IDA); G-protein coupled receptor signaling pathway (IDA); inositol phosphate-mediated signaling (IDA); positive regulation of cytosolic calcium ion concentration (IDA); protein heterooligomerization (IDA); protein homooligomerization (IDA)
GO component: apical part of cell (IDA); brush border (IDA); cytoplasm (IDA); dendrite (IDA); endoplasmic reticulum (IDA); endoplasmic reticulum membrane (IDA); integral component of membrane (IEA); myelin sheath (IDA); neuronal cell body (IDA); nuclear envelope (IDA); nuclear outer membrane (IDA); perinuclear region of cytoplasm (IDA)
Domains: Inositol 1,4,5-trisphosphate-binding protein receptor; Inositol 1,4,5-trisphosphate/ryanodine receptor; Ion transport domain; MIR_motif; RIH (RyR and IP3R Homology) domain; RyR/IP3R Homology associated domain; Ryanodine receptor-related

Together, these records describe Itpr3, inositol 1,4,5-trisphosphate receptor, type 3 (Rattus norvegicus).